Diphosphonates
organism not stated, Comparative Toxicogenomics Database, MeSH D004164

Diphosphonates results in decreased activity of protein:
- FDPS (PMID 19505369)

Effects on cell and tissue processes:
- Diphosphonates results in decreased apoptotic process, in Bone and Bones, Osteocytes (PMID 18597631)
- Diphosphonates results in increased apoptotic process, in Osteoclasts (PMID 15037971)
- Diphosphonates results in increased apoptotic process, in Breast (PMID 15037971)
- Diphosphonates results in increased apoptotic process, in Prostate (PMID 15037971)
- GJA1 affects the reaction [Diphosphonates results in decreased apoptotic process], in Bone and Bones, Osteocytes (PMID 18597631)
